LTA4H (Homo sapiens): relations recorded in Recon X
These relations were computed from reaction records, so a cited paper may support only one of the underlying steps.

LTA4H catalyses a step that follows the step catalysed by ALOX5 [PMID 1897988, 2995393, 3006030, 3118366, 3164719, 6322165 and 13 more].
LTA4H catalyses a step that precedes the step catalysed by CBR1 [PMID 1326548, 7918238, 7929234, 9799565, 9862787, 11368003]; CBR3 [PMID 1326548, 7918238, 7929234, 9799565, 9862787, 11368003].
LTA4H controls consumption of leukotriene A4(1-) [PMID 7918238].
LTA4H controls production of leukotriene B4(1-) [PMID 1897988, 7918238].